Organism: Canis lupus familiaris
Source: iPTMnet
Note: the organism is that of the substrates

Substrates (phosphorylation sites) (1):
- VASP (vasodilator stimulated phosphoprotein): S160 (UniProt); PMID 15096524

Enzyme: ROCK1
